# SLC23A3
Organism: Homo sapiens
Identifier: Q6PIS1
Protein name: Solute carrier family 23 member 3

Regulation collected from pathway and interaction resources:
- FOXP3 (Forkhead box protein P3) regulates transcription of SLC23A3 [HTRIdb; PMID 20554955]

Intercellular roles and location: intracellular, receptor, transmembrane, transporter